Relations of Homo sapiens PTGES2 in Comparative Toxicogenomics Database, through Pathway Commons
Pathway Commons computed the links between genes from records about chemicals. Many just mean that two genes share a chemical or a treatment in the cited papers.

PTGES2 catalyses a step that precedes the step catalysed by ABCC4 [PMID 22155354, 27659809]; APP [PMID 28721267]; CGA [PMID 21251947, 25016925]; CYP4A11 [PMID 23747687]; EGFR [PMID 16213893]; F2 [PMID 26385185]; IL1B [PMID 11882577, 12681956, 15180920, 17605605, 21878375, 21954917 and 1 more]; IL4 [PMID 19767084, 23688403]; PLA2G4A [PMID 20850495]; PTGS2 [PMID 18187276, 20850495, 21913898]; TNF [PMID 16784723, 17192516, 18549505, 21334316, 32613688].
PTGES2 changes the state of ATF1 [PMID 12164941]; ATF3 [PMID 30409902]; BAX; CASP3 [PMID 25094029]; CASP9 [PMID 25094029]; CCL2 [PMID 21913898]; CCL3 [PMID 21913898]; CCL4 [PMID 21913898]; CREB1 [PMID 12164941]; CXCL10 [PMID 21913898]; CXCL8 [PMID 17709599, 18832182, 21533553, 23526216]; CYP19A1 [PMID 19001523, 20351196, 30409902]; DDIT3 [PMID 17709599]; EP300 [PMID 30409902]; ESRRA [PMID 20351196]; HIF1A [PMID 30409902]; HPGD [PMID 25526675]; IL12A [PMID 11369638]; IL12B [PMID 11369638]; IL13 [PMID 15788148]; IL4 [PMID 15788148]; IL5 [PMID 15788148]; IL6 [PMID 15379866, 20388727, 21533553, 21803157]; MMP9 [PMID 19880272]; NR2F2 [PMID 19001523].
PTGES2 changes the state of NR5A1 [PMID 19001523]; PARP1 [PMID 19289254]; PTGDR [PMID 9579725, 27636113]; PTGER1 [PMID 20335389]; PTGER2 [PMID 27636113, 30102254]; PTGER3 [PMID 17242161, 30102254]; PTGS2 [PMID 12164941]; PTK2 [PMID 12837940, 16396944]; SIRT1 [PMID 30409902]; STAR [PMID 19001523]; TNF [PMID 15379866, 20388727, 21803157, 21913898, 25866079]; TP53 [PMID 18446786]; VEGFA [PMID 18832182]; WT1 [PMID 19001523].
PTGES2 controls production of prostaglandin E2 [PMID 10922363, 12835322, 18682561].
PTGES2 has its expression controlled by IFNG [PMID 15779068].
PTGES2 is affected by 2,2',4,4'-Tetrabromodiphenyl ether [PMID 31675489]; 2,4,6-tribromophenol [PMID 31675489]; 2,4-dibromophenyl 2,4,6-tribromophenyl ether [PMID 31675489]; 2-palmitoylglycerol [PMID 37199045]; 3,3',5,5'-tetrabromobisphenol A [PMID 31675489]; Arsenic [PMID 25304211]; Resveratrol [PMID 15779068]; Zinc deficiency [PMID 15226459]; acrylamide [PMID 32763439]; benzo[a]pyrene [PMID 16086235, 18321868, 27901495]; bisphenol A [PMID 31675489, 34186270]; bisphenol F [PMID 34186270]; butane-2,3-dione [PMID 31381966]; copper(II) sulfate [PMID 19549813]; decabromodiphenyl ether [PMID 31675489]; diethylstilbestrol [PMID 36621641]; ivermectin [PMID 32959892]; lipopolysaccharide [PMID 15779068, 19934399]; perfluorooctanoic acid [PMID 26879310]; pinosylvin [PMID 23333577]; pirinixic acid [PMID 19058328]; urethane [PMID 28818685]; zinc sulfate [PMID 15226459].